Possible Homo sapiens genes, matched automatically to the figure's text: NT5E, GNPTAB, HMGB1, CALCR, CALR, SLC6A8, ADORA2A

Caption: A strategy for enhancing ICD immunotherapy efficacy by blocking metabolic checkpoint A2AR using TME‐responsive PPDAIn (PPDA loaded with inhibitor SCH58261) NPs. M1, M1‐type macrophages. iDC, immature dendritic cells.
Paper: Targeting the Negative Feedback of Adenosine‐A2AR Metabolic Pathway by a Tailored Nanoinhibitor for Photothermal Immunotherapy. Yiqiong Liu, et al. Adv Sci (Weinh). 2022 May;9(14):2104182. PMC9108638, S1
Pathway figure: Targeting the Negative Feedback of Adenosine‐A2AR Metabolic Pathway by a Tailored Nanoinhibitor for Photothermal Immunotherapy
